Curated chemical-gene interactions, Comparative Toxicogenomics Database
Organism: Mus musculus

The compound binds to protein:
- Fabp1 (PMID 10191295)

The compound results in increased expression of mRNA:
- Fabp1 (PMID 10191295)

The compound results in increased expression of protein:
- Fabp1 (PMID 10191295)

Interactions in context:
- PPARA protein affects the reaction [the compound results in increased expression of FABP1 mRNA] (PMID 10191295)
- SCP2 protein affects the degradation of the compound (PMID 10191295)

Compound: Phytanic Acid (MeSH D010831)
